mini-ykkC regulon
Roseovarius sp. 217, RegPrecise 3

Biological process: Multidrug resistance
Regulator family: RF01068
Regulog: mini-ykkC - Rhodobacterales
Regulator type: RNA regulatory element
Size: 1 genes in 1 operons
Method: comparative genomics reconstruction; positions are relative to the first gene's start codon

Regulated operons:
Operon COG4125
  Element: AGCGAGGACGACCTC... at -65 (score 31.1)
  COG4125 (ROS217_23162): Predicted membrane protein
